SynGO synapse annotation of Cacnb1
GO-CAM causal activity model. Organism: Rattus norvegicus.
Rationale: Primary hippocampal neurons were fixed and stained with mouse monoclonal anti-beta1 antibody. anti-beta1 staining could be detected in the soma and dendrites (Fig. 1B). The staining appeared punctate along dendrites (Fig. 1C). Higher magnification micrographs of dendritic segments (Fig. 1B, lower panel) showed a punctate staining pattern of all isoforms of the beta subunit along the dendritic shaft (arrows) and adjacent to the shaft in positions typical for dendritic spines (open arrowheads). Overexpression and antibody staining of a V5 epitope tagged beta1 subunit in hippocampal primary culture neurons also showed a punctate and discretely clustered pattern along the dendritic shaft and and in the dendritic spines. Co-expression of soluble eGFP was used to identify dendrites and dendritic spines on a morphological basis (Fig. 2). Supplementary Fig 1. Specificity of anti-beta antibodies tested. Dysgenic myotubes were transfected with a V5 epitope containing version of the beta1 subunit. Cells were fixed and stained with antibodies against all 4 subunits but the antibodies did not label non-transfected neighboring cells, or cross-react with cells expressing any of the other beta isoforms (Suppl. Fig. 1C). 21/11/2017 Pim - literal: "Thus, β subunits display an isoform-specific expression in the axonal compartment in that β2, β3, and β4 isoforms are expressed throughout the axon, whereas β1a and β1b are largely excluded from the distal axon and small axonal branches.". Experimental description: Low density cultures of hippocampal neurons from 16.5-day-old embryonic BALB/c mice were used. 21/11/2017 Pim - Overexpression of Ca-channel beta 1a isoform --> rabbit - Overexpression of Ca-channel beta 1b isoform --> rat - Rat annotation made based on the localization of the overexpressed of Ca-channel beta 1b isoform - Reference for overexpressed constructs: "The GenBankTM accession numbers used were as follows: β1a, M25514 (16); β1b X61394 (39); β2a, M80545 (17); β2b, AF423193 (30); β3, NM_012828 (19); and β4b, L02315 (18)."

Annotated activities:
1. activity of Cacnb1 [cell-based assay, over expression analysis, wide-field fluorescence microscopy: PMID 19996312]
   occurs in: postsynapse (part of glutamatergic synapse (part of hippocampal formation)) [PMID 19996312]

Gene products: Cacnb1